N-acetylneuraminate degradation in Yersinia pestis bv. Antiqua (strain Antiqua)

Class: Amino-sugar metabolism

Sub-pathway: D-fructose 6-phosphate from N-acetylneuraminate
Step 2 of 5: N-acetylmannosamine kinase, gene nanK (YPA_2208), UniProt Q1C5U9, EC 2.7.1.60
  an N-acyl-D-mannosamine + ATP = an N-acyl-D-mannosamine 6-phosphate + ADP + H(+) [RHEA:23832]
  Evidence for the pathway: by sequence model
Step 3 of 5: N-acetylmannosamine-6-phosphate 2-epimerase, gene nanE (YPA_2211), UniProt Q1C5U6, EC 5.1.3.9
  an N-acyl-D-mannosamine 6-phosphate => an N-acyl-D-glucosamine 6-phosphate [RHEA:23932]
  aldehydo-N-acetyl-D-mannosamine 6-phosphate => N-acetyl-D-glucosamine 6-phosphate [RHEA:25257]
  Function: Epimerase involved in the degradation of sialic acid. Converts N-acetylmannosamine-6-phosphate (ManNAc-6-P) to N-acetylglucosamine-6-phosphate (GlcNAc-6-P).
  Evidence for the pathway: by sequence model
Step 5 of 5: Glucosamine-6-phosphate deaminase, gene nagB (YPA_2470), UniProt Q1C537, EC 3.5.99.6
  alpha-D-glucosamine 6-phosphate + H2O = beta-D-fructose 6-phosphate + NH4(+) [RHEA:12172]
  Regulation: Allosterically activated by N-acetylglucosamine 6-phosphate (GlcNAc6P).
  Function: Catalyzes the reversible isomerization-deamination of glucosamine 6-phosphate (GlcN6P) to form fructose 6-phosphate (Fru6P) and ammonium ion.
  Evidence for the pathway: by sequence model
